Molecular pathogenesis of mantle cell lymphoma
Molecular pathogenesis of mantle cell lymphoma. Pedro Jares, et al. J Clin Invest. 2012 Oct 1;122(10):3416-3423. PMC3461905, F2

Numerous signaling pathways are constitutively activated and/or deregulated in MCL, including BCR, BAFF-R, mTOR, WNT, and NOTCH1 signaling as well as pathways that promote the cell cycle and inhibit apoptosis. mTOR and proteasome inhibitors are the only two pathways for which specific drugs have been approved. Several small molecules targeting the BCR and the PI3K/AKT/mTOR pathway at different levels (indicated by white text) are currently being studied in clinical trials. Other clinical trials are using small molecules to target the BCL2 family proteins directly involved in apoptosis and the cyclin-dependent kinases (CDKs) directly involved in the progression through G1/S and G2/M phases of the cell cycle. The WNT and NOTCH1 pathways are potential targets for β-catenin (β-cat) inhibitors and NOTCH1 inhibitors, respectively. Pharmacologic inhibition of PARP activity has become an interesting therapeutic strategy in tumors with dysfunctional DNA repair mechanisms, such as MCL.

Automatic matches of the figure's words to Homo sapiens gene names (unchecked): NOTCH1, BCR, ADAM10, LYN, FYN, MDM2, SYK, BTK, GSK3B, BCL2, BAX, MTOR
